Ortholog: DENN domain-containing protein 6
KEGG ortholog K28416
Symbol: DENND6

Functional classification
* KEGG Orthology (KO) > Brite Hierarchies > Protein families: genetic information processing > Membrane trafficking
* Membrane trafficking > Protein recycling > Rab GTPases and associated proteins > Other Rab GTPase associated proteins

Genes in model organisms
* Homo sapiens (human): DENND6A, DENND6B
* Mus musculus (house mouse): Dennd6a, Dennd6b
* Drosophila melanogaster (fruit fly): CG3309
* Arabidopsis thaliana (thale cress): AT1G73930
* Rattus norvegicus (rat): Dennd6a, Dennd6b
* Danio rerio (zebrafish): dennd6b, dennd6a
* Oryza sativa japonica (Japanese rice): 4332314

Cross-references
* GO: 0005085

References
* Linford A et al. Rab14 and its exchange factor FAM116 link endocytic recycling and adherens junction stability in migrating cells. Dev Cell 22:952-66 (2012) doi:10.1016/j.devcel.2012.04.010
